A pathway in Homo sapiens.

Interactions (the order is not curated; it follows the arrows of the diagram):
1. PAMP binds TLR7
2. TLR7 binds MYD88
3. MYD88 stimulates TRAF6
4. MYD88 stimulates TRAF3
5. TRAF6 stimulates MAP3K7
6. TRAF6 stimulates CHUK:IKBKB:IKBKG complex
7. MAP3K7 stimulates MAPK8:MAPK14 complex
8. MAPK8:MAPK14 complex stimulates JUN:FOS complex
9. JUN:FOS complex drives transcription or translation of INF-I [nucleus]
10. INF-I [nucleus] drives transcription or translation of INF-I
11. INF-I -> INF-I
12. INF-I binds IFNAR1:IFNAR2 complex
13. IFNAR1:IFNAR2 complex binds (JAK1, TYK2)
14. (JAK1, TYK2) stimulates (STAT1, STAT2, IRF9)
15. CHUK:IKBKB:IKBKG complex -| NFKBIA
16. NFKBIA -| NFKB1
17. NFKB1 drives transcription or translation of INF-I [nucleus]
18. TRAF3 stimulates TBK1
19. 4a -| Viral RNA
20. 4a -| IRF3
21. Viral RNA stimulates IFIH1:DDX58 (RIGI) complex (inhibited by PLPro, N, M)
22. IFIH1:DDX58 (RIGI) complex stimulates MAVS [mitochondria]
23. MAVS [mitochondria] stimulates TBK1
24. IRF3 drives transcription or translation of INF-I [nucleus]
25. M -| CHUK
26. TICAM1 stimulates RIPK1
27. RIPK1 stimulates CHUK:IKBKB:IKBKG complex
28. N -| IRF3
29. N -| NFKB1
30. PLpro (nsp3) -| TRAF6
31. PLpro (nsp3) -| TRAF3
32. PLpro (nsp3) -| IKBKE
33. PLpro (nsp3) -| IRF3
34. 6 -| STAT1
35. 9b -| MAVS [mitochondria]
36. E -| MAPK8:MAPK14 complex
37. E -| NFKB1
38. IKBKE:TBK1 complex stimulates IRF3
39. nsp3 -| [Innate immunity]
40. 3b -| IRF3
41. nsp15 -| (OAS1, PKR (EIF2AK2), OAS2, OAS3)
42. (OAS1, PKR (EIF2AK2), OAS2, OAS3) -> [Innate immunity]
43. 8b -| IRF3
44. 8ab -| IRF3
45. 4b -| IRF3
46. 4b -| NFKB1
47. S -| IRF3
48. S -| NFKB1
49. 4a -| NFKB1
50. 3a -| NFKB1
51. PLPro -| NFKB1
52. 7a -| NFKB1
53. ISRE [nucleus] drives transcription or translation of ISGs [nucleus] (stimulated by (STAT1, STAT2, IRF9))
54. ISGs [nucleus] drives transcription or translation of (OAS1, PKR (EIF2AK2), OAS2, OAS3)

Genes and proteins (42): MAVS, TICAM1, IFIH1, RIGI, RIPK1, IKBKE, IRF3, TRAF6, CHUK, MYD88, IKBKB, TRAF3, NFKB1, TBK1, JAK1, TLR7, IKBKG, NFKBIA, OAS1, EIF2AK2, PLpro (nsp3), MAP3K7, MAPK8, MAPK14, JUN, FOS, IFNAR1, IFNAR2, TYK2, STAT1, STAT2, IRF9, OAS2, OAS3, 6, M, 9b, E, S, 3a, 7a, 3b

Pathway name: Host-pathogen interaction of human coronaviruses - interferon induction
Organism: Homo sapiens. WikiPathways WP4880.
Classified as: signaling pathway; viral infectious disease; severe acute respiratory syndrome; type I interferon signaling pathway

Figure 8 of review.
The induction of Type I interferons and signaling leading to the innate immune response during SARS-COV-2 infection. TLR7 MYD88-dependent signaling is inhibited at multiple steps by the SARS-CoV Papain-Like Protease (PLpro) domain of nsp3 (red oval). The signaling pathway is critical to induction of type I interferons (INF-I) via IRF3, AP-1 and NFkB transcription factors. INF-I triggers the JAK/STAT pathway leading to the induction of interferon-stimulated genes (ISGs), such as OAS and PKR, which go one to conduct the innate immune response. TREML4 has been shown to be necessary for MYD88 recruitment by TLR7 and STAT1 participation. The inhibition of SARS-CoV-2 PLpro by GRL0617 is proposed based on Ratia, et al. 2008 and 100% sequence identity between SARS-CoV and SARS-CoV-2 across all 13 residues of PLpro involved in binding GRL0617 (82.9% identity across 316 amino acids) as determined by the alignment of RefSeq YP_009725299.1 and PDB 3E9S. The antimicrobial agent, azithromycin, is in clinical trials as COVID-19 therapy in combination with hydroxychloroquine (Gautret 2020) has been shown to modulate inflammation by inhibiting the activation of many of these same transcription factors.

Linked pathways: Innate immunity
Diagram labels: MERS; SARS; AP-1; SARS, 229E, MHV; DNA Corresponding response elements; Nucleus
Notes on components:
- PAMP: Pathogen-associated molecular pattern
- CHUK: IKKα, IκB kinase α
- IKBKB: IKKb, IκB kinase b
- NFKB1: NFKB not specified
- NFKBIA: IκBα, NF-κB inhibitor alpha
- JUN: NFKB not specified
- FOS: NFKB not specified
- 6: PDB structure for SARS-CoV strain: 6JYT
- nsp3: PDB structure for SARS-CoV strain: 6JYT
- nsp15: PDB structure for SARS-CoV strain: 6JYT
- 4a: PDB structure for SARS-CoV strain: 6JYT
- M: PDB structure for SARS-CoV strain: 6JYT
- N: PDB structure for SARS-CoV strain: 6JYT
- PLPro: PDB structure for SARS-CoV strain: 6JYT
- 9b: PDB structure for SARS-CoV strain: 6JYT
- 4b: PDB structure for SARS-CoV strain: 6JYT
- S: PDB structure for SARS-CoV strain: 6JYT
- E: PDB structure for SARS-CoV strain: 6JYT
- 3a: PDB structure for SARS-CoV strain: 6JYT
- 7a: PDB structure for SARS-CoV strain: 6JYT
- 3b: PDB structure for SARS-CoV strain: 6JYT
- 8b: PDB structure for SARS-CoV strain: 6JYT
- 8ab: PDB structure for SARS-CoV strain: 6JYT
References:
- Aghai ZH et al. (2007) Azithromycin suppresses activation of nuclear factor-kappa B and synthesis of pro-inflammatory cytokines in tracheal aspirate cells from premature infants. Pediatr Res. PMID 17667842
- Baines KJ et al. (2018) Azithromycin treatment modifies airway and blood gene expression networks in neutrophilic COPD. ERJ Open Res. PMID 30406125
- Ratia K et al. (2008) A noncovalent class of papain-like protease/deubiquitinase inhibitors blocks SARS virus replication. Proc Natl Acad Sci U S A. PMID 18852458
- Edelmann MJ et al. (2011) Pharmacological targets in the ubiquitin system offer new ways of treating cancer, neurodegenerative disorders and infectious diseases. Expert Rev Mol Med. PMID 22088887
- Gautret P et al. (2020) Hydroxychloroquine and azithromycin as a treatment of COVID-19: results of an open-label non-randomized clinical trial. Int J Antimicrob Agents. PMID 32205204
- Gordon, DE et al. (2020) A SARS-CoV-2-Human Protein-Protein Interaction Map Reveals Drug Targets and Potential Drug Repurposing Nature. PMID 32353859
- Fung TS et al. (2019) Human Coronavirus: Host-Pathogen Interaction. Annu Rev Microbiol. PMID 31226023
- Yamauchi K et al. (2009) Azithromycin suppresses interleukin-12p40 expression in lipopolysaccharideand interferon-gamma stimulated macrophages. Int J Biol Sci. PMID 19893639